Relations of Homo sapiens AGMO in Comparative Toxicogenomics Database, through Pathway Commons

AGMO is affected by Delta(9)-tetrahydrocannabinol [PMID 29691375]; N-Nitrosopyrrolidine [PMID 32234424]; O-methyleugenol [PMID 32234424]; Rosiglitazone [PMID 25572481]; aflatoxin B1 [PMID 19770486, 22100608, 27153756, 30157460]; benzo[a]pyrene [PMID 19770486, 21871943, 27901495, 32234424]; bis(2-ethylhexyl) phthalate [PMID 31163220]; cisplatin [PMID 27392435]; copper(II) sulfate [PMID 19549813]; disodium selenite [PMID 18175754]; methotrexate [PMID 24657277]; paracetamol [PMID 29067470]; perfluorononanoic acid [PMID 32588087]; silicon dioxide [PMID 25895662]; sodium arsenite [PMID 29301061]; valproic acid [PMID 29154799].